RHEA:87259: D-phenylalanine + acetyl-CoA = N-acetyl-D-phenylalanine + CoA + H(+)

Left side:
- D-phenylalanine [D-phenylalanine zwitterion]: CHEBI:57981; formula C9H11NO2, charge 0; SMILES [NH3+][C@H](Cc1ccccc1)C(=O)[O-]
- acetyl-CoA [acetyl-CoA(4−)]: CHEBI:57288; formula C23H34N7O17P3S, charge -4; SMILES CC(=O)SCCNC(=O)CCNC(=O)[C@H](O)C(C)(C)COP(=O)([O-])OP(=O)([O-])OC[C@H]1O[C@@H](n2cnc3c(N)ncnc32)[C@H](O)[C@@H]1OP(=O)([O-])[O-]
Right side:
- N-acetyl-D-phenylalanine [N-acetyl-D-phenylalaninate]: CHEBI:143878; formula C11H12NO3, charge -1; SMILES CC(=O)N[C@H](Cc1ccccc1)C(=O)[O-]
- CoA [coenzyme A(4−)]: CHEBI:57287; formula C21H32N7O16P3S, charge -4; SMILES CC(C)(COP(=O)([O-])OP(=O)([O-])OC[C@H]1O[C@@H](n2cnc3c(N)ncnc32)[C@H](O)[C@@H]1OP(=O)([O-])[O-])[C@@H](O)C(=O)NCCC(=O)NCCS
- H(+) [hydron]: CHEBI:15378; formula H, charge 1; SMILES [H+]
Reaction SMILES (left to right): [NH3+][C@H](CC1=CC=CC=C1)C(=O)[O-].CC(=O)SCCNC(=O)CCNC(=O)[C@H](O)C(C)(C)COP(=O)([O-])OP(=O)([O-])OC[C@H]1O[C@@H](N2C=NC3=C2N=CN=C3N)[C@H](O)[C@@H]1OP(=O)([O-])[O-]>>CC(=O)N[C@H](CC1=CC=CC=C1)C(=O)[O-].CC(C)(COP(=O)([O-])OP(=O)([O-])OC[C@H]1O[C@@H](N2C=NC3=C2N=CN=C3N)[C@H](O)[C@@H]1OP(=O)([O-])[O-])[C@@H](O)C(=O)NCCC(=O)NCCS.[H+]
Status: approved, chemically balanced.
Cross-references: KEGG R03903
Specific form of: a D-alpha-amino acid + acetyl-CoA = an N-acetyl-D-amino acid + CoA + H(+) (RHEA:20704)

Enzymes curated in Swiss-Prot (1 proteins, 1 organisms):
- Saccharomyces cerevisiae (strain ATCC 204508 / S288c) (Baker's yeast): HPA3, D-amino-acid N-acetyltransferase HPA3 (P39979; experimental; PMID:15375647, PMID:5847960)

Literature: PMID:15375647
